LOC525062 protein (gene LOC525062, UniProt A5D7I2, BMDBP02335)

Organism: Bos taurus
Type: enzyme
General function: Involved in zinc ion binding

Associated metabolites:
Zinc